GDP-L-fucose biosynthesis via de novo pathway in Pongo abelii (Sumatran orangutan) (Pongo pygmaeus abelii)

Class: Nucleotide-sugar biosynthesis

Sub-pathway: GDP-L-fucose from GDP-alpha-D-mannose
Step 2 of 2: GDP-L-fucose synthase, gene GFUS, UniProt Q5RBE5, EC 1.1.1.271
  GDP-beta-L-fucose + NADP(+) = GDP-4-dehydro-alpha-D-rhamnose + NADPH + H(+) [RHEA:18885]
  Evidence for the pathway: by similarity
